OAS2 (2-5-oligoadenylate synthetase 2, 69/71kDa)
Signalling relations curated in SPIKE. Organism: Homo sapiens.

- Member of: OAS (family)